Category: class a rhodopsin peptide neuropeptide w neuropeptide b
Organism: Homo sapiens
Source: GPCRdb, functional category of intercellular communication
Parent category: receptor

Members (2):
NPBWR1, NPBWR2